MNXR203467: reaction in the MetaNetX namespace

Reaction: UDP + isomogroside V + H(+) = UDP-alpha-D-glucose + siamenoside I
Mass and charge balanced.

The same reaction in each source database:
- Rhea 81939: siamenoside I + UDP-alpha-D-glucose = isomogroside V + UDP + H(+)
